ppGpp biosynthesis

6 reactions in ModelSEED biochemistry, ordered through shared intermediates.

1. ATP:GDP phosphotransferase (rxn00237): ATP + GDP <=> ADP + GTP. EC 2.7.4.6; dG'0 -0.0 +/- 0.0 kcal/mol (openTECR)
2. ATP:GTP 3'-diphosphotransferase (rxn00303): ATP + GTP <=> AMP + Guanosine 5'-triphosphate,3'-diphosphate. EC 2.7.6.5
3. guanosine 3'-diphosphate 5'-triphosphate 5'-phosphohydrolase (rxn02449): H2O + Guanosine 5'-triphosphate,3'-diphosphate => Phosphate + H+ + Guanosine 3',5'-bis(diphosphate). EC 3.6.1.11, 3.6.1.40; dG'0 -6.7 +/- 1.5 kcal/mol (dGPredictor)
4. guanosine-3',5'-bis(diphosphate) 3'-diphosphohydrolase (rxn00242): H2O + Guanosine 3',5'-bis(diphosphate) => PPi + GDP + H+. EC 3.1.7.2
5. GDPPYPHOSKIN-RXN.c (rxn08598): ATP + GDP <=> AMP + Guanosine 3',5'-bis(diphosphate). EC 2.7.6.5
6. guanosine 3'-diphosphate 5'-triphosphate 3'-diphosphatase (rxn26396): H2O + Guanosine 5'-triphosphate,3'-diphosphate => PPi + GTP + H+. EC 3.1.7.2

Classes: Metabolic Regulator Biosynthesis